MNXR193815: reaction in the MetaNetX namespace

Reaction: arsenic trioxide + 3 H2O = 2 H(+) + 2 arsenite
Mass and charge balanced.
Compounds:
- arsenic trioxide (MNXM119353; metacycM:CPD-24315), As2O3, charge 0, SMILES O1[As]2O[As]1O2
- H2O (WATER; mnx:WATER), H2O, charge 0, SMILES [H]O[H]
- H(+) (MNXM1; mnx:PROTON), H, charge 1, SMILES [H+]
- arsenite (MNXM739272; chebi:29242), H2AsO3, charge -1, SMILES [H]O[As]([O-])O[H]

The same reaction in each source database:
- MetaCyc RXN-22313: arsenic trioxide + 3 H2O => 2 arsenite + 2 H+
